MNXR148168: (6aR,11aR)-3,9-dihydroxypterocarpan,NADPH:oxygen oxidoreductase (6a-hydroxylating)

Reaction: (6aS,11aS)-3,6a,9-trihydroxypterocarpan + NADP(+) + H2O = H(+) + (6aR,11aR)-3,9-dihydroxypterocarpan + O2 + NADPH
Mass and charge balanced.
Compounds:
- (6aS,11aS)-3,6a,9-trihydroxypterocarpan (MNXM1299; chebi:15649), C15H12O5, charge 0, SMILES OC1=CC2=C(C=C1)[C@@H]1OC3=C(C=CC(O)=C3)[C@]1(O)CO2
- NADP(+) (MNXM5; chebi:58349), C21H25N7O17P3, charge -3, SMILES NC(=O)C1=CC=C[N+]([C@@H]2O[C@H](COP(=O)([O-])OP(=O)([O-])OC[C@H]3O[C@@H](N4C=NC5=C4N=CN=C5N)[C@H](OP(=O)([O-])[O-])[C@@H]3O)[C@@H](O)[C@H]2O)=C1
- H2O (WATER; mnx:WATER), H2O, charge 0, SMILES [H]O[H]
- H(+) (MNXM1; mnx:PROTON), H, charge 1, SMILES [H+]
- (6aR,11aR)-3,9-dihydroxypterocarpan (MNXM2751; chebi:15648), C15H12O4, charge 0, SMILES OC1=CC=C2C(=C1)O[C@H]1C3=CC=C(O)C=C3OC[C@@H]21
- O2 (MNXM735438; chebi:15379), O2, charge 0, SMILES O=O
- NADPH (MNXM738702; chebi:57783), C21H26N7O17P3, charge -4, SMILES NC(=O)C1=CN([C@@H]2O[C@H](COP(=O)([O-])OP(=O)([O-])OC[C@H]3O[C@@H](N4C=NC5=C4N=CN=C5N)[C@H](OP(=O)([O-])[O-])[C@@H]3O)[C@@H](O)[C@H]2O)C=CC1
EC numbers: 1.14.13.28 (Transferred entry: 1.14.14.93)

The same reaction in each source database:
- ModelSEED rxn02470 ((6aR,11aR)-3,9-dihydroxypterocarpan,NADPH:oxygen oxidoreductase (6a-hydroxylating); (6a-hydroxylating); (6aR,11aR)-3,9-dihydroxypterocarpan,NADPH:oxygen oxidoreductase; 3,9-dihydroxypterocarpan 6a-hydroxylase; 3,9-dihydroxypterocarpan 6a-monooxygenase; 3,9-dihydroxypterocarpan 6alpha-monooxygenase (erroneous); R03452): NADPH + O2 + H+ + (6aR,11aR)-3,9-Dihydroxypterocarpan = H2O + NADP + (-)-Glycinol
- ModelSEED rxn23952 ((6aR,11aR)-3,9-dihydroxypterocarpan,NADPH:oxygen oxidoreductase (6a-hydroxylating); (6a-hydroxylating); (6aR,11aR)-3,9-dihydroxypterocarpan,NADPH:oxygen oxidoreductase; 3,9-dihydroxypterocarpan 6a-hydroxylase; 3,9-dihydroxypterocarpan 6a-monooxygenase; 3,9-dihydroxypterocarpan 6alpha-monooxygenase (erroneous); RXN-4505.v): NADPH + O2 + H+ + (6aR,11aR)-3,9-Dihydroxypterocarpan = H2O + NADP + (-)-Glycinol
